Curated chemical-gene interactions, Comparative Toxicogenomics Database
Organism: Mus musculus

The compound results in increased expression of mRNA:
- Ccl2, Egr1, Fos, Fosb, Jun, Junb, MT2A, Myc, Odc1, Prl2c2, Rrm2, Sod1, Sod2 (PMID 10722888)

The compound results in increased expression of protein:
- Adipoq, Fabp4, Pparg (PMID 37142754)

The compound results in decreased activity of protein:
- Chat (PMID 9015740)

Interactions in context:
- the compound inhibits the reaction [Dexamethasone results in increased expression of ADIPOQ protein] (PMID 37142754)
- the compound inhibits the reaction [Rosiglitazone results in increased expression of ADIPOQ protein] (PMID 37142754)
- [triphenyltin chloride co-treated with tributyltin co-treated with the compound] affects the expression of ADIPOQ protein (PMID 37142754)
- the compound inhibits the reaction [Rosiglitazone results in increased expression of FABP4 protein] (PMID 37142754)
- the compound inhibits the reaction [tributyltin results in increased expression of FABP4 protein] (PMID 37142754)
- [triphenyltin chloride co-treated with tributyltin co-treated with the compound] results in increased expression of FABP4 protein (PMID 37142754)
- the compound inhibits the reaction [Dexamethasone results in increased expression of PPARG protein] (PMID 37142754)
- the compound inhibits the reaction [Rosiglitazone results in increased expression of PPARG protein] (PMID 37142754)
- [triphenyltin chloride co-treated with tributyltin co-treated with the compound] results in increased expression of PPARG protein (PMID 37142754)

Effects on cell and tissue processes:
- the compound inhibits the reaction [[[1-Methyl-3-isobutylxanthine co-treated with INS1 protein] affects cellular lipid metabolic process] which results in increased abundance of Lipids], in 3T3-L1 Cells (PMID 34323617)
- the compound inhibits the reaction [[[Dexamethasone co-treated with 1-Methyl-3-isobutylxanthine co-treated with INS1 protein] affects cellular lipid metabolic process] which results in increased abundance of Lipids], in 3T3-L1 Cells (PMID 34323617)
- the compound promotes the reaction [[[Dexamethasone co-treated with 1-Methyl-3-isobutylxanthine co-treated with INS1 protein] affects cellular lipid metabolic process] which results in increased abundance of Lipids], in Skull, Bone Marrow, Stromal Cells, Cell Line (PMID 34323617)
- the compound results in increased fat cell differentiation, in 3T3-L1 Cells (PMID 37142754)
- the compound inhibits the reaction [Rosiglitazone results in increased lipid droplet formation], in 3T3-L1 Cells (PMID 37142754)
- the compound inhibits the reaction [tributyltin results in increased lipid droplet formation], in 3T3-L1 Cells (PMID 37142754)
- the compound results in increased lipid droplet formation, in 3T3-L1 Cells (PMID 37142754)
- [triphenyltin chloride co-treated with tributyltin co-treated with the compound] results in increased lipid droplet formation, in 3T3-L1 Cells (PMID 37142754)
- the compound results in decreased retinoic acid receptor signaling pathway, in Embryo, Mammalian, Mesoderm, Multipotent Stem Cells (PMID 31652400)
- the compound results in decreased smoothened signaling pathway, in 3T3 Cells (PMID 31652400)

Compound: dibutyldichlorotin (MeSH C020735)
